tg (ZFIN:ZDB-GENE-030519-1)
GO-CAM causal activity model. Organism: Danio rerio.

Other statements:
- tg (located in extracellular region) [direct assay: PMID 27311711]